Afrormosin (cpd07088) in ModelSEED biochemistry

formula C17H13O5, charge -1, mass 298.0; SMILES COc1ccc(-c2coc3cc([O-])c(OC)cc3c2=O)cc1; InChIKey KJGPBYUQZLUKLL-UHFFFAOYSA-M

Synonyms: 7-hydroxy-6-methoxy-3-(4-methoxyphenyl)-chromen-4-one; afromosin

KEGG C10199; MetaCyc CPD-7026

Formed in:
- H2O + afrormosin-7-O-glucoside <=> H+ + beta-D-Glucose + Afrormosin (rxn25569)
- S-Adenosyl-L-methionine + 4'-methoxy, 6,7-dihydroxyisoflavone <=> S-Adenosyl-homocysteine + 4 H+ + Afrormosin (rxn28824, EC 2.1.1.-)
- H2O + afrormosin-7-O-glucoside <=> D-Glucose + H+ + Afrormosin (rxn42461)
Consumed in:
- Afrormosin + UDP-GLUCOSE <=> UDP + afrormosin-7-O-glucoside (rxn25566, EC 2.4.1.-)
- UDP-glucose + Afrormosin <=> UDP + afrormosin-7-O-glucoside (rxn37420, EC 2.4.1.-)